Organism: Brucella suis (strain ATCC 23445 / NCTC 10510)

Member: Thymidylate synthase, gene thyA (BSUIS_A1450), UniProt B0CHI7, EC 2.1.1.45
  dUMP + (6R)-5,10-methylene-5,6,7,8-tetrahydrofolate = 7,8-dihydrofolate + dTMP [RHEA:12104]
  Location: Cytoplasm
  Function: Catalyzes the reductive methylation of 2'-deoxyuridine-5'-monophosphate (dUMP) to 2'-deoxythymidine-5'-monophosphate (dTMP) while utilizing 5,10-methylenetetrahydrofolate (mTHF) as the methyl donor and reductant in the reaction, yielding dihydrofolate (DHF) as a by-product. This enzymatic reaction provides an intracellular de novo source of dTMP, an essential precursor for DNA biosynthesis.
  Evidence for the pathway: by sequence model

Pathway: dTTP biosynthesis (pyrimidine metabolism) in Brucella suis (strain ATCC 23445 / NCTC 10510).
